Reaction: L-alanine (MNXM1105732) + 3-hydroxyanthranilate (MNXM1108156) + H(+) (MNXM1) = 3-hydroxy-L-kynurenine (MNXM728564) + H2O (WATER)
Mass and charge balanced.
Compounds:
- L-alanine (MNXM1105732; chebi:57972), C3H7NO2, charge 0, SMILES C[C@H]([NH3+])C(=O)[O-]
- 3-hydroxyanthranilate (MNXM1108156; chebi:36559), C7H6NO3, charge -1, SMILES NC1=C(C(=O)[O-])C=CC=C1O
- H(+) (MNXM1; mnx:PROTON), H, charge 1, SMILES [H+]
- 3-hydroxy-L-kynurenine (MNXM728564; chebi:58125), C10H12N2O4, charge 0, SMILES NC1=C(O)C=CC=C1C(=O)C[C@H]([NH3+])C(=O)[O-]
- H2O (WATER; mnx:WATER), H2O, charge 0, SMILES [H]O[H]

The same reaction in each source database:
- BiGG: L-Alanine + 3 Hydroxyanthranilate C7H7NO3 = H2O H2O + 3 Hydroxy L kynurenine C10H12N2O4
- KEGG: 3-Hydroxy-L-kynurenine + H2O <=> 3-Hydroxyanthranilate + L-Alanine
- MetaCyc: 3-hydroxy-L-kynurenine + H2O => H+ + 3-hydroxyanthranilate + L-alanine
- Rhea: 3-hydroxy-L-kynurenine + H2O = 3-hydroxyanthranilate + L-alanine + H(+)
- SABIO-RK: H2O + 3-Hydroxykynurenine = L-Alanine + 3-Hydroxyanthranilate
- SABIO-RK: H2O + 3-Hydroxy-L-kynurenine = L-Alanine + 3-Hydroxyanthranilate
- ModelSEED: H2O + 3-Hydroxy-L-kynurenine = L-Alanine + H+ + 3-Hydroxyanthranilate
- ModelSEED: H2O + 3-Hydroxykynurenine = L-Alanine + H+ + 3-Hydroxyanthranilate
- VMH: Water + 3-hydroxy-L-kynurenine => 3-hydroxyanthranilate + L-alanine

Names: 3 Hydroxy L kynurenine hydrolase; 3-hydroxy-L-kynurenine hydrolase; 3-Hydroxy-L-kynurenine hydrolase; R02668; 3-HYDROXY-KYNURENINASE-RXN.c; Kynureninase; kynureninase
EC numbers: 3.7.1.3 (kynureninase)
Source identifiers: BiGG HKYNH, KEGG R02668, MetaCyc 3-HYDROXY-KYNURENINASE-RXN, Rhea 25143, SABIO-RK 12038, SABIO-RK 2564, ModelSEED rxn01930, ModelSEED rxn13182, VMH HKYNH
MetaNetX MNXR100656
